lupeol biosynthesis (MetaCyc pathway; reactions matched in BKMS-react)

- germanicol synthase (EC 5.4.99.34) [Arabidopsis thaliana LUP1]; alpha-amyrin synthase (EC 5.4.99.40) [Arabidopsis thaliana LUP2]; lupeol synthase (EC 5.4.99.41) [Arabidopsis thaliana LUP1, LUP2]: (3S)-2,3-epoxy-2,3-dihydrosqualene = lupeol
   note: natural substrates
   ids: KEGG R06466; MetaCyc RXN-111; BRENDA BR48947
Gene names in square brackets are Swiss-Prot proteins with that EC number.